inverted formin-2
KEGG ortholog K23958
Symbol: INF2

[Pathways]
  Cytoskeleton in muscle cells (map04820)

[Diseases]
  Charcot-Marie-Tooth disease (H00264)
  Focal segmental glomerulosclerosis (H00626)

[Functional classification]
  KEGG Orthology (KO) > Brite Hierarchies > Protein families: signaling and cellular processes > Cytoskeleton proteins
  Cytoskeleton proteins > Eukaryotic cytoskeleton proteins > Actin filaments / Microfilaments > Actin-binding proteins > Formins

[Genes in model organisms]
  Homo sapiens (human): INF2
  Mus musculus (house mouse): Inf2
  Drosophila melanogaster (fruit fly): form3
  Rattus norvegicus (rat): Inf2

[References]
  Brown EJ et al. Mutations in the formin gene INF2 cause focal segmental glomerulosclerosis. Nat Genet 42:72-6 (2010) doi:10.1038/ng.505
